SVBP
Organism: Homo sapiens
Identifier: Q8N300
Protein name: Small vasohibin-binding protein

Regulation collected from pathway and interaction resources:
- Binding partners, no direction known: VASH1 [HINT, IntAct; PMID 31171830, 31235910, 31235911, 31270470, 31908845, 32773040, 33021501]

Intercellular roles and location: ecm, extracellular, intracellular, secreted